TEN1
Organism: Homo sapiens
Identifier: Q86WV5
Protein name: CST complex subunit TEN1

Regulation collected from pathway and interaction resources:
- Binding partners, no direction known: CTC1 [HINT, IntAct; PMID 19854130, 22763445, 33961781, 35578024, 28514442]; STN1 [HINT, HuRI, IntAct; PMID 19854130, 22763445, 23826127, 32499435, 33961781, 35578024, 35830881, 37215005, 32296183]

Intercellular roles and location: intracellular